MNXR174048: diacylglycerol-sterol O-acyltransferase

Reaction: DIACYLGLYCEROL (MNXM1108365) + a sterol (MNXM740643) = CPD-504 (MNXM733611) + a sterol ester (MNXM738601)
Not balanced or not checked.
Compounds:
- DIACYLGLYCEROL (MNXM1108365; seedM:cpd26855), C5H6O5*2, charge 0, SMILES [*]C(=O)OCC(CO)OC([*])=O
- a sterol (MNXM740643; chebi:15889), C19H31O*, charge 0, SMILES [*]C1CCC2C3CCC4CC(O)CCC4(C)C3CCC12C
- CPD-504 (MNXM733611; seedM:cpd24552), C4H7O4*, charge 0, SMILES [*]C(=O)OCC(O)CO
- a sterol ester (MNXM738601; chebi:35915), C20H30O2*2, charge 0, SMILES [*]C(=O)OC1CCC2(C)C(CCC3C4CCC([*])C4(C)CCC32)C1
EC numbers: 2.3.1.73 (diacylglycerol--sterol O-acyltransferase)

The same reaction in each source database:
- ModelSEED rxn17480 (diacylglycerol-sterol O-acyltransferase; 1,2-diacyl-sn-glycerol:sterol O-acyltransferase; 1,2-diacyl-sn-glycerol:sterol acyl transferase; 2.3.1.73-RXN.c): DIACYLGLYCEROL + Sterols = CPD-504 + Steryl-Esters
